# Alcaligin biosynthesis, putrescine => alcaligin
KEGG module M01056
Type: Pathway module

## Reaction steps
Step 1: Putrescine => N-Hydroxyputrescine. Putrescine + NADPH + H+ + Oxygen <=> N-Hydroxyputrescine + NADP+ + H2O (R13286, EC 1.14.13.252).
Step 2: N-Hydroxyputrescine => N1-Hydroxy-N1-succinylputrescine. N-Hydroxyputrescine + Succinyl-CoA <=> N1-Hydroxy-N1-succinylputrescine + CoA (R13588); catalysed by hydroxyputrescine acyltransferase (alcB, K28708).
Step 3: N1-Hydroxy-N1-succinylputrescine => 4-[[(3S)-4-Amino-3-hydroxybutyl]-hydroxyamino]-4-oxobutanoic acid. N1-Hydroxy-N1-succinylputrescine + Oxygen + NADH <=> 4-[[(3S)-4-Amino-3-hydroxybutyl]-hydroxyamino]-4-oxobutanoic acid + H2O + NAD+ (R13589, EC 1.14.13.-); catalysed by hydroxy-succinyl-putrescine oxygenase (alcE, K28699). Alternatively: N1-Hydroxy-N1-succinylputrescine + Oxygen + NADPH <=> 4-[[(3S)-4-Amino-3-hydroxybutyl]-hydroxyamino]-4-oxobutanoic acid + H2O + NADP+ (R13590, EC 1.14.13.-); catalysed by hydroxy-succinyl-putrescine oxygenase (alcE, K28699).
Step 4: 4-[[(3S)-4-Amino-3-hydroxybutyl]-hydroxyamino]-4-oxobutanoic acid => Pre-alcaligin. 2 4-[[(3S)-4-Amino-3-hydroxybutyl]-hydroxyamino]-4-oxobutanoic acid + ATP <=> Pre-alcaligin + Diphosphate + AMP (R13591); catalysed by alcaligin synthetase (alcC, K28700).
Step 5: Pre-alcaligin => Alcaligin. Pre-alcaligin + ATP <=> Alcaligin + Diphosphate + AMP (R13592, EC 6.3.2.-); catalysed by alcaligin synthetase (alcC, K28700).

## Required orthologs, block by block
Step 1: putrescine/cadaverine/1,3-diaminopropane N-hydroxylase (alcA, pubA, K27501)
Step 2: hydroxyputrescine acyltransferase (alcB, K28708)
Step 3: hydroxy-succinyl-putrescine oxygenase (alcE, K28699)
Step 4: alcaligin synthetase (alcC, K28700)

## Logical definition
K27501 K28708 K28699 K28700

## Pathways
* Biosynthesis of various siderophores (map00975)
* Metabolic pathways (map01100)
* Biosynthesis of secondary metabolites (map01110)
